EC 2.2.1.6: acetolactate synthase (BRENDA) (part 10 of 20)
Reaction: 2 pyruvate = 2-acetolactate + CO2

Ki (continued):
- 0.0274 mM for 2-[(4,6-dimethoxy-1,3,5-triazin-2-yl)oxy]-6-(2-fluorophenoxy)benzoic acid (wild type enzyme, pH and temperature not specified in the publication); Arabidopsis thaliana [Qu 2017]
- 0.0293 mM for N-(4,6-dimethylpyrimidin-2-yl)-5-methyl-6,7,8,8a-tetrahydro-5aH-cyclopenta[e][1,2,4]triazolo[1,5-a]pyrimidine-2-sulfonamide (wild-type, pH 7.5, 37°C); Nicotiana tabacum [Le 2005a]
- 0.0296 mM for 2-(5-ethyl-3-methylpyridin-2-yl)-5-isopropyl-5-methyl-3,5-dihydro-4H-imidazol-4-one (mutant D374E/D375E, pH 7.5, 37°C); Nicotiana tabacum [Le 2005a]
- 0.0309 mM for 2-[(4,6-dimethoxypyrimidin-2-yl)oxy]-6-(6-fluoropyridin-3-yl)-4-methylbenzoic acid (pH and temperature not specified in the publication); Arabidopsis thaliana [Li 2018]
- 0.036 mM for flumetsulam (pH 7.5, 37°C); Pseudomonas sp. [Lang 2011]
- 0.036 mM for N-(4,6-dimethylpyrimidin-2-yl)-5-methyl-6,7,8,8a-tetrahydro-5aH-cyclopenta[e][1,2,4]triazolo[1,5-a]pyrimidine-2-sulfonamide (mutant D374E, pH 7.5, 37°C); Nicotiana tabacum [Le 2005a]
- 0.0389 mM for 2-(5-ethyl-3-methylpyridin-2-yl)-5-isopropyl-5-methyl-3,5-dihydro-4H-imidazol-4-one (mutant D375E, pH 7.5, 37°C); Nicotiana tabacum [Le 2005a]
- 0.039 mM for valine (pH 7.0, 30°C, mutant P206A); Saccharomyces cerevisiae [Lee 2006]
- 0.0391 mM for 4'-chloro-3-[(4,6-dimethoxypyrimidin-2-yl)oxy]-5-methoxybiphenyl-2-carboxylic acid (pH and temperature not specified in the publication); Arabidopsis thaliana [Li 2018]
- 0.041 mM for sulfometuron methyl (mutant L476M/Q480W, pH 7.6, 37°C); Escherichia coli [Belenky 2012]
- 0.0421 mM for (2E)-3,3'-dioxo-1,1',3,3'-tetrahydro-2,2'-biindole-5,5'-disulfonate (pH 7.0, 37°C); Brassica rapa subsp. oleifera [Wang 2007]
- 0.0434 mM for 2-(3-chlorophenoxy)-6-[(4,6-dimethoxy-1,3,5-triazin-2-yl)oxy]benzoic acid (mutant enzyme P197L, pH and temperature not specified in the publication); Arabidopsis thaliana [Qu 2017]
- 0.047 mM for 2-(2-bromo-4-fluorophenoxy)-6-[(4,6-dimethoxy-1,3,5-triazin-2-yl)oxy]benzoic acid (mutant enzyme P197L, pH and temperature not specified in the publication); Arabidopsis thaliana [Qu 2017]
- 0.0498 mM for 2-[(4,6-dimethoxypyrimidin-2-yl)oxy]-4-methyl-6-(5-methylpyridin-3-yl)benzoic acid (pH and temperature not specified in the publication); Arabidopsis thaliana [Li 2018]
- 0.0528 mM for 2-[(4,6-dimethoxy-1,3,5-triazin-2-yl)oxy]-6-phenoxybenzoic acid (mutant enzyme P197L, pH and temperature not specified in the publication); Arabidopsis thaliana [Qu 2017]
- 0.0553 mM for 2-(2,5-dichlorophenoxy)-6-[(4,6-dimethoxy-1,3,5-triazin-2-yl)oxy]benzoic acid (mutant enzyme P197L, pH and temperature not specified in the publication); Arabidopsis thaliana [Qu 2017]
- 0.056 mM for 2-(4-chlorophenoxy)-6-[(4,6-dimethoxy-1,3,5-triazin-2-yl)oxy]benzoic acid (mutant enzyme P197L, pH and temperature not specified in the publication); Arabidopsis thaliana [Qu 2017]
- 0.058 mM for valine (pH 7.0, 30°C, mutant H181A); Saccharomyces cerevisiae [Lee 2006]
- 0.0597 mM for 2-[(4,6-dimethoxypyrimidin-2-yl)oxy]-6-(2-methoxypyrimidin-5-yl)-4-methylbenzoic acid (pH and temperature not specified in the publication); Arabidopsis thaliana [Li 2018]
- 0.0605 mM for 2-[(4,6-dimethoxy-1,3,5-triazin-2-yl)oxy]-6-(3-fluorophenoxy)benzoic acid (mutant enzyme P197L, pH and temperature not specified in the publication); Arabidopsis thaliana [Qu 2017]
- 0.0612 mM for 2-[(4,6-dimethoxy-1,3,5-triazin-2-yl)oxy]-6-(2-fluoro-5-methylphenoxy)benzoic acid (mutant enzyme P197L, pH and temperature not specified in the publication); Arabidopsis thaliana [Qu 2017]
- 0.065 mM for pyriminobac-methyl (pH 7.5, 37°C); Pseudomonas sp. [Lang 2011]
- 0.0657 mM for 2-(2-bromophenoxy)-6-[(4,6-dimethoxy-1,3,5-triazin-2-yl)oxy]benzoic acid (mutant enzyme P197L, pH and temperature not specified in the publication); Arabidopsis thaliana [Qu 2017]
- 0.0741 mM for N-(4,6-dimethylpyrimidin-2-yl)-5-methyl-6,7,8,8a-tetrahydro-5aH-cyclopenta[e][1,2,4]triazolo[1,5-a]pyrimidine-2-sulfonamide (mutant D374A, pH 7.5, 37°C); Nicotiana tabacum [Le 2005a]
- 0.0757 mM for 2-(2,3-dichlorophenoxy)-6-[(4,6-dimethoxy-1,3,5-triazin-2-yl)oxy]benzoic acid (mutant enzyme P197L, pH and temperature not specified in the publication); Arabidopsis thaliana [Qu 2017]
- 0.0843 mM for 2-(2,4-difluorophenoxy)-6-[(4,6-dimethoxy-1,3,5-triazin-2-yl)oxy]benzoic acid (mutant enzyme P197L, pH and temperature not specified in the publication); Arabidopsis thaliana [Qu 2017]
- 0.0907 mM for 3-(7H-cyclopenta[b]pyridin-5-yl)-N-[(2-nitrophenyl)sulfanyl]alanine (pH 7.0, 37°C); Brassica rapa subsp. oleifera [Wang 2007]
- 0.0929 mM for 2-(2,3-dichlorophenoxy)-6-[(4,6-dimethoxy-1,3,5-triazin-2-yl)oxy]benzoic acid (wild type enzyme, pH and temperature not specified in the publication); Arabidopsis thaliana [Qu 2017]
- 0.1 mM for Val; Serratia marcescens [Yang 1993]
- 0.105 mM for L-valine (pH 7.5, 37°C); Pseudomonas sp. [Lang 2011]
- 0.108 mM for 2-[(4,6-dimethoxy-1,3,5-triazin-2-yl)oxy]-6-(2-fluorophenoxy)benzoic acid (mutant enzyme P197L, pH and temperature not specified in the publication); Arabidopsis thaliana [Qu 2017]
- 0.121 mM for imazethapyr (pH 7.5, 37°C); Pseudomonas sp. [Lang 2011]
- 0.145 mM for 2-(3-bromo-4-fluorophenoxy)-6-[(4,6-dimethoxy-1,3,5-triazin-2-yl)oxy]benzoic acid (mutant enzyme P197L, pH and temperature not specified in the publication); Arabidopsis thaliana [Qu 2017]
- 0.16 mM for L-valine (catalytic subunit plus small subunit, pH 7.0, 30°C); Saccharomyces cerevisiae [Pang 1999]
- 0.177 mM for valine (pH 7.0, 30°C, wild-type enzyme); Saccharomyces cerevisiae [Lee 2006]
- 0.181 mM for 2-(5-ethyl-3-methylpyridin-2-yl)-5-isopropyl-5-methyl-3,5-dihydro-4H-imidazol-4-one (mutant D374A, pH 7.5, 37°C); Nicotiana tabacum [Le 2005a]
- 0.19 mM for L-isoleucine (at pH 6.5 and 37°C); Bacillus licheniformis [Huo 2018]
- 0.198 mM for N-(4,6-dimethylpyrimidin-2-yl)-5-methyl-6,7,8,8a-tetrahydro-5aH-cyclopenta[e][1,2,4]triazolo[1,5-a]pyrimidine-2-sulfonamide (mutant D375A, pH 7.5, 37°C); Nicotiana tabacum [Le 2005a]
- 0.201 mM for metsulfuron-methyl (pH 7.5, 37°C); Pseudomonas sp. [Lang 2011]
- 0.212 mM for 2-(2-chlorophenoxy)-6-[(4,6-dimethoxy-1,3,5-triazin-2-yl)oxy]benzoic acid (mutant enzyme P197L, pH and temperature not specified in the publication); Arabidopsis thaliana [Qu 2017]
- 0.212 mM for tribenuron-methyl (mutant enzyme P197L, pH and temperature not specified in the publication); Arabidopsis thaliana [Qu 2017]
- 0.228 mM for 2-(2,3-difluorophenoxy)-6-[(4,6-dimethoxy-1,3,5-triazin-2-yl)oxy]benzoic acid (mutant enzyme P197L, pH and temperature not specified in the publication); Arabidopsis thaliana [Qu 2017]
- 0.231 mM for valine; Arabidopsis thaliana [Duggleby 2008]
- 0.309 mM for N-(4,6-dimethylpyrimidin-2-yl)-5-methyl-6,7,8,8a-tetrahydro-5aH-cyclopenta[e][1,2,4]triazolo[1,5-a]pyrimidine-2-sulfonamide (mutant D374A/D375A, pH 7.5, 37°C); Nicotiana tabacum [Le 2005a]
- 0.336 mM for leucine; Arabidopsis thaliana [Duggleby 2008]
- 0.663 mM for 3-[(4,6-dimethoxypyrimidin-2-yl)oxy]-5-fluorobiphenyl-2-carboxylic acid (pH and temperature not specified in the publication); Arabidopsis thaliana [Li 2018]
- 0.705 mM for 2-[(4,6-dimethoxypyrimidin-2-yl)oxy]-4-methyl-6-(pyrimidin-5-yl)benzoic acid (pH and temperature not specified in the publication); Arabidopsis thaliana [Li 2018]
- 0.789 mM for 8-(4,6-dimethoxypyrimidin-2-yloxy)-4-methylphthalazin-1(2H)-one; Arabidopsis thaliana [Li 2006]
- 0.79 mM for N-(4,6-dimethylpyrimidin-2-yl)-5-methyl-6,7,8,8a-tetrahydro-5aH-cyclopenta[e][1,2,4]triazolo[1,5-a]pyrimidine-2-sulfonamide (mutant D374E/D375E, pH 7.5, 37°C); Nicotiana tabacum [Le 2005a]
- 1 mM for 5-chloro-3-[(4,6-dimethoxypyrimidin-2-yl)oxy]biphenyl-2-carboxylic acid (IC50 above 1.0 mM, pH and temperature not specified in the publication); Arabidopsis thaliana [Li 2018]
- 1 mM for Ile; Serratia marcescens [Yang 1993]
- 1 mM for imazaquin; Serratia marcescens [Yang 1997]
- 1 mM for Leu; Serratia marcescens [Yang 1993]
- 1 mM for primisulfuron-methyl; Serratia marcescens [Yang 1997]
- 1 mM for triflusulfuron methyl; Serratia marcescens [Yang 1997]
- 1.4 mM for benzaldehyde (isozyme AHAS II); Escherichia coli [Vinogradov 2006]
- 16.3 mM for valine (pH 7.0, 37°C, holoenzyme); Mycobacterium tuberculosis [Choi 2005]
- 2.03 mM for 2-(4-chlorobenzyl)-8-[(4,6-dimethoxypyrimidin-2-yl)oxy]-4-methylphthalazin-1(2H)-one; Saccharomyces cerevisiae [He 2007]
- 2.1 mM for 2-(2-chlorobenzyl)-8-[(4,6-dimethoxypyrimidin-2-yl)oxy]-4-methylphthalazin-1(2H)-one; Saccharomyces cerevisiae [He 2007]
- 2.16 mM for 2-(3-chlorobenzyl)-8-[(4,6-dimethoxypyrimidin-2-yl)oxy]-4-methylphthalazin-1(2H)-one; Saccharomyces cerevisiae [He 2007]
- 2.5 mM for sulfometuron-methyl; Serratia marcescens [Yang 1997]
- 3.62 mM for 2-(2-bromobenzyl)-8-[(4,6-dimethoxypyrimidin-2-yl)oxy]-4-methylphthalazin-1(2H)-one; Saccharomyces cerevisiae [He 2007]
- 4.41 mM for 2-butyl-8-[(4,6-dimethoxypyrimidin-2-yl)oxy]-4-methylphthalazin-1(2H)-one; Saccharomyces cerevisiae [He 2007]
- 6.47 mM for 2-bromopyruvate (pH 7.5, 37°C); Nicotiana tabacum [Lee 2002]
- 7.89 mM for 8-[(4,6-dimethoxypyrimidin-2-yl)oxy]-4-methylphthalazin-1(2H)-one; Saccharomyces cerevisiae [He 2007]
- for leucine/valine (an equimolar mixture of leucine and valine); Arabidopsis thaliana [Duggleby 2008]

IC50:
- sensitivity of different varieties of Schoenoplectus juncoides against herbicides, overview; Schoenoplectiella juncoides [Uchino 2007b]
- 0.000000000441 mM for metosulam (wild type enzyme, at 37°C, pH not specified in the publication); Poa annua [Brosnan 2016]
- 0.000000000742 mM for pyrithiobac (wild type enzyme, at 37°C, pH not specified in the publication); Poa annua [Brosnan 2016]
- 0.00000000133 mM for mesosulfuron (wild type enzyme, at 37°C, pH not specified in the publication); Poa annua [Brosnan 2016]
- 0.00000000158 mM for bispyribac (wild type enzyme, at 37°C, pH not specified in the publication); Poa annua [Brosnan 2016]
- 0.00000000288 mM for prosulfuron (wild type enzyme, at 37°C, pH not specified in the publication); Poa annua [Brosnan 2016]
- 0.00000000314 mM for primisulfuron (wild type enzyme, at 37°C, pH not specified in the publication); Poa annua [Brosnan 2016]
- 0.00000000343 mM for florasulam (wild type enzyme, at 37°C, pH not specified in the publication); Poa annua [Brosnan 2016]
- 0.00000000412 mM for pyroxsulam (wild type enzyme, at 37°C, pH not specified in the publication); Poa annua [Brosnan 2016]
- 0.00000000423 mM for bensulfuron (wild type enzyme, at 37°C, pH not specified in the publication); Poa annua [Brosnan 2016]
- 0.0000000059 mM for trifloxysulfuron (wild type enzyme, at 37°C, pH not specified in the publication); Poa annua [Brosnan 2016]
- 0.0000000075 mM for foramsulfuron (wild type enzyme, at 37°C, pH not specified in the publication); Poa annua [Brosnan 2016]
- 0.00000000928 mM for propoxycarbazone (wild type enzyme, at 37°C, pH not specified in the publication); Poa annua [Brosnan 2016]
- 0.0000000187 mM for tritosulfuron (wild type enzyme, at 37°C, pH not specified in the publication); Poa annua [Brosnan 2016]
- 0.0000000245 mM for flucarbazone (wild type enzyme, at 37°C, pH not specified in the publication); Poa annua [Brosnan 2016]
- 0.0000000248 mM for thiencarbazone (wild type enzyme, at 37°C, pH not specified in the publication); Poa annua [Brosnan 2016]
- 0.0000000714 mM for nicosulfuron (wild type enzyme, at 37°C, pH not specified in the publication); Poa annua [Brosnan 2016]
- 0.000000441 mM for metosulam (pH 7.0, 30°C, recombinant wild-type enzyme); Arabidopsis thaliana [Brosnan 2016]
- 0.000000742 mM for pyrithiobac (pH 7.0, 30°C, recombinant wild-type enzyme); Arabidopsis thaliana [Brosnan 2016]
- 0.00000133 mM for mesosulfuron (pH 7.0, 30°C, recombinant wild-type enzyme); Arabidopsis thaliana [Brosnan 2016]
- 0.00000155 mM for imazaquin (wild type enzyme, at 37°C, pH not specified in the publication); Poa annua [Brosnan 2016]
- 0.00000158 mM for bispyribac (pH 7.0, 30°C, recombinant wild-type enzyme); Arabidopsis thaliana [Brosnan 2016]
- 0.00000288 mM for prosulfuron (pH 7.0, 30°C, recombinant wild-type enzyme); Arabidopsis thaliana [Brosnan 2016]
- 0.00000293 mM for imazamox (wild type enzyme, at 37°C, pH not specified in the publication); Poa annua [Brosnan 2016]
- 0.00000314 mM for primisulfuron (pH 7.0, 30°C, recombinant wild-type enzyme); Arabidopsis thaliana [Brosnan 2016]
- 0.00000343 mM for florasulam (pH 7.0, 30°C, recombinant wild-type enzyme); Arabidopsis thaliana [Brosnan 2016]
- 0.00000412 mM for pyroxsulam (pH 7.0, 30°C, recombinant wild-type enzyme); Arabidopsis thaliana [Brosnan 2016]
- 0.00000423 mM for bensulfuron (pH 7.0, 30°C, recombinant wild-type enzyme); Arabidopsis thaliana [Brosnan 2016]
- 0.0000056 mM for bispyribac-sodium (wild-type, pH 7.5, 30°C); Oryza sativa [Kawai 2007]
- 0.00000563 mM for bispyribac-sodium (pH 7.5, 30°C, wild-type enzyme, callus); Oryza sativa [Kawai 2007]
- 0.0000059 mM for trifloxysulfuron (pH 7.0, 30°C, recombinant wild-type enzyme); Arabidopsis thaliana [Brosnan 2016]
- 0.00000606 mM for imazapyr (wild type enzyme, at 37°C, pH not specified in the publication); Poa annua [Brosnan 2016]
- 0.000007 mM for bensulfuron-methyl (wild-type, pH 7.5, 30°C); Oryza sativa [Kawai 2007]
- 0.0000075 mM for foramsulfuron (pH 7.0, 30°C, recombinant wild-type enzyme); Arabidopsis thaliana [Brosnan 2016]
- 0.000008 mM for pyriminobac (wild-type, pH 7.5, 30°C); Oryza sativa [Kawai 2007]
- 0.000011 mM for pyrithiobac-sodium (wild-type, pH 7.5, 30°C); Oryza sativa [Kawai 2007]
- 0.000017 mM for chlorsulfuron (wild-type, pH 7.5, 30°C); Oryza sativa [Kawai 2007]
- 0.0000173 mM for chlorsulfuron (pH 7.5, 30°C, wild-type enzyme, callus); Oryza sativa [Kawai 2007]
- 0.0000187 mM for tritosulfuron (pH 7.0, 30°C, recombinant wild-type enzyme); Arabidopsis thaliana [Brosnan 2016]
- 0.00002 mM for ethyl 5-[(4,6-dimethoxy-2-pyrimidinyl)aminocarbonylaminosulfonyl]-1-methyl-1H-pyrazole-4-carboxylate (wild-type, pH 7.5, 30°C); Oryza sativa [Kawai 2007]
- 0.00002 mM for pyriftalid (wild type enzyme, at 37°C, pH not specified in the publication); Poa annua [Brosnan 2016]
- 0.0000245 mM for flucarbazone (pH 7.0, 30°C, recombinant wild-type enzyme); Arabidopsis thaliana [Brosnan 2016]
- 0.0000248 mM for thiencarbazone (pH 7.0, 30°C, recombinant wild-type enzyme); Arabidopsis thaliana [Brosnan 2016]
- 0.000025 mM for imazosulfuron (wild-type, pH 7.5, 30°C); Oryza sativa [Kawai 2007]
- 0.0000714 mM for nicosulfuron (pH 7.0, 30°C, recombinant wild-type enzyme); Arabidopsis thaliana [Brosnan 2016]
- 0.000087 mM for pyrazosulfuron ethyl (IC50: 87 nM, over 80% inhibition at 0.04 mM); Mycobacterium tuberculosis [Choi 2006]
- 0.0000928 mM for chlorsulfuron (pH 7.5, 30°C, mutant enzyme, callus); Oryza sativa [Kawai 2007]
- 0.0000928 mM for propoxycarbazone (pH 7.0, 30°C, recombinant wild-type enzyme); Arabidopsis thaliana [Brosnan 2016]
- 0.000093 mM for chlorsulfuron (mutant W548L/S627I, pH 7.5, 30°C); Oryza sativa [Kawai 2007]
- 0.00024 mM for Cadre (mutant S167R, pH not specified in the publication, temperature not specified in the publication); Nicotiana tabacum [Yoon 2010]
- 0.000421 mM for bispyribac-sodium (mutant W548L/S627I, pH 7.5, 30°C); Oryza sativa [Kawai 2007]
- 0.000421 mM for bispyribac-sodium (pH 7.5, 30°C, mutant enzyme, callus); Oryza sativa [Kawai 2007]
- 0.00053 mM for AVS-2087 (pH 7.5, 37°C, recombinant enzyme); Haemophilus influenzae [Choi 2007a]
- 0.00064 mM for Londax (wild-type, pH 7.5, 37°C); Mycobacterium tuberculosis [Choi 2010]
- 0.00087 mM for pyrazosulfuron ethyl (IC50: 870 nM); Mycobacterium tuberculosis [Choi 2005]
- 0.00089 mM for Cadre (mutant S506A, pH not specified in the publication, temperature not specified in the publication); Nicotiana tabacum [Yoon 2010]
- 0.0014 mM for L-leucine (R101A, pH 7.5, 37°C); Mycobacterium tuberculosis [Choi 2010]
- 0.00142 mM for KSW30191 (pH 7.5, 37°C, recombinant enzyme); Haemophilus influenzae [Choi 2007a]
- 0.00148 mM for imazaquin (pH 7.5, 30°C, wild-type enzyme, callus); Oryza sativa [Kawai 2007]
- 0.00148 mM for imazaquin (wild-type, pH 7.5, 30°C); Oryza sativa [Kawai 2007]
- 0.00155 mM for imazaquin (pH 7.0, 30°C, recombinant wild-type enzyme); Arabidopsis thaliana [Brosnan 2016]
- 0.0016 mM for L-leucine (wild-type, pH 7.5, 37°C); Mycobacterium tuberculosis [Choi 2010]
- 0.00177 mM for KHG20612 (pH and temperature not specified in the publication); Mycobacterium tuberculosis [Gokhale 2015]
- 0.00177 mM for N-phenyl-3-(phenyldisulfanyl)-1H-1,2,4-triazole-1-carboxamide (pH and temperature not specified in the publication); Mycobacterium tuberculosis [Gokhale 2015]
- 0.00178 mM for 2-chloro-6-(methoxycarbonyl)-5,5-dimethyl-3-oxocyclohex-1-en-1-yl 4-chlorobenzoate (pH and temperature not specified in the publication); Mycobacterium tuberculosis [Gokhale 2015]
- 0.00185 mM for 3-[(3-bromobenzoyl)oxy]-2-phenylquinazolin-4(3H)-one (pH and temperature not specified in the publication); Mycobacterium tuberculosis [Gokhale 2015]
- 0.00202 mM for 2-phenyl-3-[[3-(trifluoromethyl)benzoyl]oxy]quinazolin-4(3H)-one (pH and temperature not specified in the publication); Mycobacterium tuberculosis [Gokhale 2015]
- 0.0026 mM for Cadre (mutant S167A, pH not specified in the publication, temperature not specified in the publication); Nicotiana tabacum [Yoon 2010]
- 0.00267 mM for 2-chloro-3-oxocyclohex-1-en-1-yl 3-(trifluoromethyl)benzoate (pH and temperature not specified in the publication); Mycobacterium tuberculosis [Gokhale 2015]
- 0.00293 mM for imazamox (pH 7.0, 30°C, recombinant wild-type enzyme); Arabidopsis thaliana [Brosnan 2016]
- 0.0035 mM for Cadre (wild-type, pH not specified in the publication, temperature not specified in the publication); Nicotiana tabacum [Yoon 2010]
- 0.00352 mM for 2-chloro-N-[[4-methyl-6-(propylsulfanyl)pyrimidin-2-yl]carbamoyl]benzenesulfonamide (pH 7.5, 22°C); Escherichia coli [Yu 2007]
- 0.00355 mM for 2-chloro-N-[[4-methoxy-6-(propylsulfanyl)-1,3,5-triazin-2-yl]carbamoyl]benzenesulfonamide (pH 7.5, 22°C); Escherichia coli [Yu 2007]
- 0.00358 mM for 5-benzyl-2-[(4,6-dimethoxypyrimidin-2-yl)oxy]benzoic acid; Saccharomyces cerevisiae [He 2007]
- 0.0036 mM for N-[[5-bromo-4-(ethenyloxy)pyrimidin-2-yl]carbamoyl]-2-nitrobenzenesulfonamide (pH 7.5, 22°C); Escherichia coli [Yu 2007]
- 0.00369 mM for 2-chloro-N-[[4-(ethylsulfanyl)-6-methoxy-1,3,5-triazin-2-yl]carbamoyl]benzenesulfonamide (pH 7.5, 22°C); Escherichia coli [Yu 2007]
- 0.00371 mM for 5-cyano-2-[(4,6-dimethoxypyrimidin-2-yl)oxy]benzoic acid; Saccharomyces cerevisiae [He 2007]
- 0.00388 mM for N-[(5-bromopyrimidin-2-yl)carbamoyl]-2-chlorobenzenesulfonamide (pH 7.5, 22°C); Escherichia coli [Yu 2007]
- 0.0039 mM for 2-[(4,6-dimethoxypyrimidin-2-yl)oxy]-5-nitrobenzoic acid; Saccharomyces cerevisiae [He 2007]
- 0.004 mM for L-valine (R101A, pH 7.5, 37°C); Mycobacterium tuberculosis [Choi 2010]
- 0.0041 mM for Cadre (an imidazole herbicide, wild-type enzyme IC50: 0.0041 mM); Nicotiana tabacum [Le 2005c]
- 0.00415 mM for methyl 2-([[5-bromo-4-(bromomethyl)pyrimidin-2-yl]carbamoyl]sulfamoyl)benzoate (pH 7.5, 22°C); Escherichia coli [Yu 2007]
- 0.0042 mM for primisulfuron methyl (IC50: 0.0042 mM, over 80% inhibition at 0.04 mM); Mycobacterium tuberculosis [Choi 2006]
- 0.00427 mM for N-[[5-bromo-4-(ethoxymethyl)pyrimidin-2-yl]carbamoyl]-2-chlorobenzenesulfonamide (pH 7.5, 22°C); Escherichia coli [Yu 2007]
- 0.00432 mM for 2-[(4,6-dimethoxypyrimidin-2-yl)oxy]-5-(methylsulfanyl)benzoic acid; Saccharomyces cerevisiae [He 2007]
- 0.0044 mM for N-[[5-bromo-4-(1-methylethoxy)pyrimidin-2-yl]carbamoyl]-2-nitrobenzenesulfonamide (pH 7.5, 22°C); Escherichia coli [Yu 2007]
- 0.00442 mM for 2-chloro-N-[[4-(ethylsulfanyl)-6-methylpyrimidin-2-yl]carbamoyl]benzenesulfonamide (pH 7.5, 22°C); Escherichia coli [Yu 2007]
- 0.0045 mM for 5-bromo-2-[(4,6-dimethoxypyrimidin-2-yl)oxy]benzoic acid; Saccharomyces cerevisiae [He 2007]
- 0.00452 mM for 2-(2-chloroethoxy)-N-[(4,6-dimethylpyrimidin-2-yl)carbamoyl]benzenesulfonamide (pH 7.5, 22°C); Escherichia coli [Yu 2007]
- 0.00453 mM for methyl 2-[[(5-bromo-4-methylpyrimidin-2-yl)carbamoyl]sulfamoyl]benzoate (pH 7.5, 22°C); Escherichia coli [Yu 2007]
- 0.00458 mM for methyl 2-([[4-(ethylsulfanyl)-6-methoxypyrimidin-2-yl]carbamoyl]sulfamoyl)benzoate (pH 7.5, 22°C); Escherichia coli [Yu 2007]
- 0.00459 mM for 2-[(4,6-dimethoxypyrimidin-2-yl)oxy]-5-ethylbenzoic acid; Saccharomyces cerevisiae [He 2007]
- 0.0046 mM for 2-[(4,6-dimethoxypyrimidin-2-yl)oxy]-5-methoxybenzoic acid; Saccharomyces cerevisiae [He 2007]
- 0.0046 mM for N-([4-[(benzyloxy)methyl]-5-bromopyrimidin-2-yl]carbamoyl)-2-chlorobenzenesulfonamide (pH 7.5, 22°C); Escherichia coli [Yu 2007]
- 0.00461 mM for methyl 2-([[5-bromo-4-(ethoxymethyl)pyrimidin-2-yl]carbamoyl]sulfamoyl)benzoate (pH 7.5, 22°C); Escherichia coli [Yu 2007]
- 0.0047 mM for 2-[(4,6-dimethoxypyrimidin-2-yl)oxy]-5-ethynylbenzoic acid; Saccharomyces cerevisiae [He 2007]
- 0.00471 mM for 2-chloro-N-[(4,6-dimethylpyrimidin-2-yl)carbamoyl]benzenesulfonamide (pH 7.5, 22°C); Escherichia coli [Yu 2007]
- 0.00474 mM for methyl 2-([[4-methoxy-6-(propylsulfanyl)-1,3,5-triazin-2-yl]carbamoyl]sulfamoyl)benzoate (pH 7.5, 22°C); Escherichia coli [Yu 2007]
- 0.00477 mM for N-[(5-bromo-4-chloro-6-methoxypyrimidin-2-yl)carbamoyl]-2-[(2-chloroethoxy)methyl]benzenesulfonamide (pH 7.5, 22°C); Escherichia coli [Yu 2007]
- 0.00478 mM for N-[(5-bromo-4-chloro-6-methoxypyrimidin-2-yl)carbamoyl]-2-chlorobenzenesulfonamide (pH 7.5, 22°C); Escherichia coli [Yu 2007]
- 0.00479 mM for sulfometuron methyl (at pH 7.5 and 37°C); Mycobacterium tuberculosis [Lu 2015]
- 0.00479 mM for sulfometuron methyl (pH and temperature not specified in the publication); Mycobacterium tuberculosis [Gokhale 2015]
- 0.0048 mM for N-[(5-bromo-4,6-dimethylpyrimidin-2-yl)carbamoyl]-2-nitrobenzenesulfonamide (pH 7.5, 22°C); Escherichia coli [Yu 2007]
- 0.0048 mM for sulfometuron methyl (IC50: 0.0048 mM, over 80% inhibition at 0.04 mM); Mycobacterium tuberculosis [Choi 2006]
- 0.00482 mM for methyl 2-([[5-bromo-4-(dibromomethyl)pyrimidin-2-yl]carbamoyl]sulfamoyl)benzoate (pH 7.5, 22°C); Escherichia coli [Yu 2007]
- 0.00484 mM for (5-bromo-2-[[([2-[(2-chloroethoxy)methyl]phenyl]sulfonyl)carbamoyl]amino]pyrimidin-4-yl)methyl phenylacetate (pH 7.5, 22°C); Escherichia coli [Yu 2007]
- 0.00488 mM for 2-[(4,6-dimethoxypyrimidin-2-yl)sulfanyl]-6-(1-methylethoxy)benzoic acid; Saccharomyces cerevisiae [He 2007]
- 0.00488 mM for N-[(5-bromo-4,6-dimethylpyrimidin-2-yl)carbamoyl]-2-[(2-chloroethoxy)methyl]benzenesulfonamide (pH 7.5, 22°C); Escherichia coli [Yu 2007]
- 0.00491 mM for KHG20612 (pH 7.5, 37°C, recombinant enzyme); Haemophilus influenzae [Choi 2007a]
- 0.005 mM for L-valine (wild-type, pH 7.5, 37°C); Mycobacterium tuberculosis [Choi 2010]
- 0.00503 mM for 2-[(4,6-dimethoxypyrimidin-2-yl)oxy]-5-methylbenzoic acid; Saccharomyces cerevisiae [He 2007]
- 0.00503 mM for [5-bromo-2-[([[2-(1-methoxyethenyl)phenyl]sulfonyl]carbamoyl)amino]pyrimidin-4-yl]methyl prop-2-enoate (pH 7.5, 22°C); Escherichia coli [Yu 2007]
- 0.00503 mM for N-[[5-bromo-4-(dibromomethyl)pyrimidin-2-yl]carbamoyl]-2-nitrobenzenesulfonamide (pH 7.5, 22°C); Escherichia coli [Yu 2007]
- 0.00505 mM for 2-[(4,6-dimethoxypyrimidin-2-yl)oxy]-5-iodobenzoic acid; Saccharomyces cerevisiae [He 2007]
- 0.00508 mM for N-[(5-bromo-4-methoxypyrimidin-2-yl)carbamoyl]-2-nitrobenzenesulfonamide (pH 7.5, 22°C); Escherichia coli [Yu 2007]
- 0.00514 mM for N-[[5-bromo-4-(ethoxymethyl)pyrimidin-2-yl]carbamoyl]-2-[(2-chloroethoxy)methyl]benzenesulfonamide (pH 7.5, 22°C); Escherichia coli [Yu 2007]
- 0.00516 mM for N-[[5-bromo-4-(bromomethyl)pyrimidin-2-yl]carbamoyl]-2-nitrobenzenesulfonamide (pH 7.5, 22°C); Escherichia coli [Yu 2007]
- 0.00519 mM for 2-[(4,6-dimethoxypyrimidin-2-yl)sulfanyl]-6-(phenylcarbonyl)benzoic acid; Saccharomyces cerevisiae [He 2007]
- 0.00523 mM for N-[(4-methylpyrimidin-2-yl)carbamoyl]-2-nitrobenzenesulfonamide (pH 7.5, 22°C); Escherichia coli [Yu 2007]
- 0.00525 mM for 2-chloro-N-[[4-(methylamino)-6-(methylsulfanyl)-1,3,5-triazin-2-yl]carbamoyl]benzenesulfonamide (pH 7.5, 22°C); Escherichia coli [Yu 2007]
- 0.00529 mM for 2-chloro-N-([4-(methylamino)-6-[(1-methylethyl)sulfanyl]-1,3,5-triazin-2-yl]carbamoyl)benzenesulfonamide (pH 7.5, 22°C); Escherichia coli [Yu 2007]
- 0.0053 mM for N-[(5-bromo-4,6-dimethoxypyrimidin-2-yl)carbamoyl]-2-nitrobenzenesulfonamide (pH 7.5, 22°C); Escherichia coli [Yu 2007]
- 0.00531 mM for 2-[(2-chloroethoxy)methyl]-N-[(4-chloropyrimidin-2-yl)carbamoyl]benzenesulfonamide (pH 7.5, 22°C); Escherichia coli [Yu 2007]
- 0.00531 mM for N-([5-bromo-4-[(prop-2-en-1-yloxy)methyl]pyrimidin-2-yl]carbamoyl)-2-(2-chloroethoxy)benzenesulfonamide (pH 7.5, 22°C); Escherichia coli [Yu 2007]
- 0.00533 mM for 2-[(2-chloroethoxy)methyl]-N-[(4-methylpyrimidin-2-yl)carbamoyl]benzenesulfonamide (pH 7.5, 22°C); Escherichia coli [Yu 2007]
- 0.00535 mM for 5-chloro-2-[(4,6-dimethoxypyrimidin-2-yl)oxy]benzoic acid; Saccharomyces cerevisiae [He 2007]
- 0.00539 mM for 2-[(4,6-dimethoxypyrimidin-2-yl)oxy]-3-methylbenzoic acid; Saccharomyces cerevisiae [He 2007]
- 0.00541 mM for 2-chloro-N-[[4-(ethylsulfanyl)-6-(methylamino)-1,3,5-triazin-2-yl]carbamoyl]benzenesulfonamide (pH 7.5, 22°C); Escherichia coli [Yu 2007]
- 0.00545 mM for N-[(5-bromo-4,6-dimethoxypyrimidin-2-yl)carbamoyl]-2-[(2-chloroethoxy)methyl]benzenesulfonamide (pH 7.5, 22°C); Escherichia coli [Yu 2007]
- 0.0055 mM for ethyl 2-[(pyrimidin-2-ylcarbamoyl)sulfamoyl]benzoate (pH 7.5, 22°C); Escherichia coli [Yu 2007]
- 0.00552 mM for N-[(5-bromo-4,6-dimethoxypyrimidin-2-yl)carbamoyl]-2-chlorobenzenesulfonamide (pH 7.5, 22°C); Escherichia coli [Yu 2007]
- 0.00553 mM for N-[(5-bromo-4-methylpyrimidin-2-yl)carbamoyl]-2-nitrobenzenesulfonamide (pH 7.5, 22°C); Escherichia coli [Yu 2007]
- 0.00556 mM for 2-chloro-N-[[4-methoxy-6-(methylsulfanyl)pyrimidin-2-yl]carbamoyl]benzenesulfonamide (pH 7.5, 22°C); Escherichia coli [Yu 2007]
- 0.0056 mM for 2-[(4,6-dimethoxypyrimidin-2-yl)sulfanyl]-6-phenoxybenzoic acid; Saccharomyces cerevisiae [He 2007]
- 0.00566 mM for N-[[5-bromo-4-(methoxymethyl)pyrimidin-2-yl]carbamoyl]-2-chlorobenzenesulfonamide (pH 7.5, 22°C); Escherichia coli [Yu 2007]
- 0.00567 mM for 2-[(4,6-dimethoxypyrimidin-2-yl)oxy]-6-(phenylcarbonyl)benzoic acid; Saccharomyces cerevisiae [He 2007]
- 0.00568 mM for 2-(1,1-dihydroxyethyl)-6-[(4,6-dimethoxypyrimidin-2-yl)oxy]benzoic acid; Saccharomyces cerevisiae [He 2007]
- 0.00571 mM for 5-bromo-2-([[(2-chlorophenyl)sulfonyl]carbamoyl]amino)pyrimidin-4-yl benzoate (pH 7.5, 22°C); Escherichia coli [Yu 2007]
- 0.00571 mM for methyl 2-[[(4-methylpyrimidin-2-yl)carbamoyl]sulfamoyl]benzoate (pH 7.5, 22°C); Escherichia coli [Yu 2007]
- 0.00572 mM for 2-[(4,6-dimethoxypyrimidin-2-yl)sulfanyl]-6-(propylsulfanyl)benzoic acid; Saccharomyces cerevisiae [He 2007]
- 0.00573 mM for 2-[(4,6-dimethoxypyrimidin-2-yl)oxy]-6-(1-methylethoxy)benzoic acid; Saccharomyces cerevisiae [He 2007]
- 0.0058 mM for N-[[5-bromo-4-(tribromomethyl)pyrimidin-2-yl]carbamoyl]-2-nitrobenzenesulfonamide (pH 7.5, 22°C); Escherichia coli [Yu 2007]
- 0.00584 mM for (5-bromo-2-[[([2-[(2-chloroethoxy)methyl]phenyl]sulfonyl)carbamoyl]amino]pyrimidin-4-yl)methyl prop-2-enoate (pH 7.5, 22°C); Escherichia coli [Yu 2007]
- 0.00587 mM for 2-[(4,6-dimethoxypyrimidin-2-yl)oxy]-6-(methylsulfonyl)benzoic acid; Saccharomyces cerevisiae [He 2007]
- 0.00589 mM for 2-[(4,6-dimethoxypyrimidin-2-yl)oxy]-6-propylbenzoic acid; Saccharomyces cerevisiae [He 2007]
- 0.00596 mM for methyl-2-[(4-methoxy-6-methyl-1,3,5-triazin-2-yl)carbamoylsulfamoyl]benzoate (pH and temperature not specified in the publication); Mycobacterium tuberculosis [Gokhale 2015]
- 0.00596 mM for metsulfuron methyl (pH and temperature not specified in the publication); Mycobacterium tuberculosis [Gokhale 2015]
- 0.006 mM for (5-bromo-2-[[([2-[(2-chloroethoxy)methyl]phenyl]sulfonyl)carbamoyl]amino]pyrimidin-4-yl)methyl benzoate (pH 7.5, 22°C); Escherichia coli [Yu 2007]
- 0.006 mM for metsulfuron methyl (IC50: 0.006 mM, over 80% inhibition at 0.04 mM); Mycobacterium tuberculosis [Choi 2006]
- 0.00602 mM for 2-[(4,6-dimethoxypyrimidin-2-yl)sulfanyl]-6-(trifluoromethyl)benzoic acid; Saccharomyces cerevisiae [He 2007]
- 0.00603 mM for 2,3-dichloro-6-[(4,6-dimethoxypyrimidin-2-yl)oxy]benzoic acid; Saccharomyces cerevisiae [He 2007]
- 0.00605 mM for methyl 2-([[5-bromo-4-(methoxymethyl)pyrimidin-2-yl]carbamoyl]sulfamoyl)benzoate (pH 7.5, 22°C); Escherichia coli [Yu 2007]
- 0.00606 mM for imazapyr (pH 7.0, 30°C, recombinant wild-type enzyme); Arabidopsis thaliana [Brosnan 2016]
- 0.00609 mM for 5-amino-2-[(4,6-dimethoxypyrimidin-2-yl)oxy]benzoic acid; Saccharomyces cerevisiae [He 2007]
- 0.0061 mM for ethyl 2-[[(4,6-dimethylpyrimidin-2-yl)carbamoyl]sulfamoyl]benzoate (pH 7.5, 22°C); Escherichia coli [Yu 2007]
- 0.00614 mM for 2-[(4,6-dimethoxypyrimidin-2-yl)sulfanyl]-6-propoxybenzoic acid; Saccharomyces cerevisiae [He 2007]
- 0.00617 mM for N-[[5-bromo-4-(methoxymethyl)pyrimidin-2-yl]carbamoyl]-2-[(2-chloroethoxy)methyl]benzenesulfonamide (pH 7.5, 22°C); Escherichia coli [Yu 2007]
- 0.00621 mM for 2-butoxy-6-[(4,6-dimethoxypyrimidin-2-yl)oxy]benzoic acid; Saccharomyces cerevisiae [He 2007]
- 0.00624 mM for 2-[(4,6-dimethoxypyrimidin-2-yl)oxy]-6-propoxybenzoic acid; Saccharomyces cerevisiae [He 2007]
- 0.00627 mM for 2-[(4,6-dimethoxypyrimidin-2-yl)oxy]-5-fluorobenzoic acid; Saccharomyces cerevisiae [He 2007]
- 0.00629 mM for 2-[(4,6-dimethoxypyrimidin-2-yl)oxy]-6-(propylsulfanyl)benzoic acid; Saccharomyces cerevisiae [He 2007]
- 0.00631 mM for methyl 2-([[4-chloro-6-(methylsulfanyl)pyrimidin-2-yl]carbamoyl]sulfamoyl)benzoate (pH 7.5, 22°C); Escherichia coli [Yu 2007]
- 0.00633 mM for 2-[(4,6-dimethoxypyrimidin-2-yl)oxy]-3-fluorobenzoic acid; Saccharomyces cerevisiae [He 2007]
- 0.00646 mM for methyl 2-([[4-methoxy-6-(methylsulfanyl)pyrimidin-2-yl]carbamoyl]sulfamoyl)benzoate (pH 7.5, 22°C); Escherichia coli [Yu 2007]
- 0.00649 mM for 2-chloro-N-[(4-methoxy-6-methyl-1,3,5-triazin-2-yl)carbamoyl]benzenesulfonamide (pH 7.5, 22°C); Escherichia coli [Yu 2007]
- 0.0065 mM for 2-(3-fluorophenyl)-4-oxoquinazolin-3(4H)-yl 3-fluorobenzoate (at pH 7.5 and 37°C); Mycobacterium tuberculosis [Lu 2015]
- 0.00651 mM for ethyl 2-([[5-bromo-4-(ethoxymethyl)pyrimidin-2-yl]carbamoyl]sulfamoyl)benzoate (pH 7.5, 22°C); Escherichia coli [Yu 2007]
- 0.00657 mM for 2-[(4,6-dimethoxypyrimidin-2-yl)oxy]-6-ethylbenzoic acid; Saccharomyces cerevisiae [He 2007]
- 0.00664 mM for 2-[(4,6-dimethoxypyrimidin-2-yl)oxy]-6-nitrobenzoic acid; Saccharomyces cerevisiae [He 2007]
- 0.00664 mM for 2-[(4,6-dimethoxypyrimidin-2-yl)oxy]benzoic acid; Saccharomyces cerevisiae [He 2007]
- 0.00667 mM for 2-[(4,6-dimethoxypyrimidin-2-yl)sulfanyl]-6-(ethylsulfanyl)benzoic acid; Saccharomyces cerevisiae [He 2007]
- 0.00669 mM for 2-[(4,6-dimethoxypyrimidin-2-yl)sulfanyl]-6-nitrobenzoic acid; Saccharomyces cerevisiae [He 2007]
- 0.00669 mM for ethyl 2-[[(4-methylpyrimidin-2-yl)carbamoyl]sulfamoyl]benzoate (pH 7.5, 22°C); Escherichia coli [Yu 2007]

References:
[Yang 1997] Yang, J.; Kim, S. Effect of pyrimidylsalicylate on the valine sensitive acetolactate synthase purified from Serratia marcescens (1997), J. Biochem. Mol. Biol., 30, 13-17.
[Yang 1993] Yang, J.H.; Kim, S.S. Purification and characterization of the valine sensitive acetolactate synthase from Serratia marcescens ATCC 25419 (1993), Biochim. Biophys. Acta, 1157, 178-184.
[Pang 1999] Pang, S.S.; Duggleby, R.G. Expression, purification, characterization, and reconstitution of the large and small subunits of yeast acetohydroxyacid synthase (1999), Biochemistry, 38, 5222-5231.
[Le 2005a] Le, D.T.; Yoon, M.Y.; Tae Kim, Y.; Choi, J.D. Two consecutive aspartic acid residues conferring herbicide resistance in tobacco acetohydroxy acid synthase (2005), Biochim. Biophys. Acta, 1749, 103-112.
[Lee 2002] Lee, B.W.; Choi, J.D.; Yoon, M.Y. Steady-state kinetics of the recombinant acetohydroxy acid synthase from tobacco (2002), Bull. Korean Chem. Soc., 23, 765-768.
[Lee 2006] Lee, Y.T.; Duggleby, R.G. Mutations in the regulatory subunit of yeast acetohydroxyacid synthase affect its activation by MgATP (2006), Biochem. J., 395, 331-336.
[Vinogradov 2006] Vinogradov, V.; Vyazmensky, M.; Engel, S.; Belenky, I.; Kaplun, A.; Kryukov, O.; Barak, Z.; Chipman, D.M. Acetohydroxyacid synthase isozyme I from Escherichia coli has unique catalytic and regulatory properties (2006), Biochim. Biophys. Acta, 1760, 356-363.
[Wang 2007] Wang, J.G.; Xiao, Y.J.; Li, Y.H.; Ma, Y.; Li, Z.M. Identification of some novel AHAS inhibitors via molecular docking and virtual screening approach (2007), Bioorg. Med. Chem., 15, 374-380.
[Choi 2006] Choi, K.; Noh, K.M.; Choi, J.; Park, J.; Won, H.; Kim, J.; Kim, J.; Yoon, M. Sulfonylurea is a non-competitive inhibitor of acetohydroxyacid synthase from Mycobacterium tuberculosis (2006), Bull. Korean Chem. Soc., 27, 1697-1700.
[Choi 2005] Choi, K.J.; Yu, Y.G.; Hahn, H.G.; Choi, J.D.; Yoon, M.Y. Characterization of acetohydroxyacid synthase from Mycobacterium tuberculosis and the identification of its new inhibitor from the screening of a chemical library (2005), FEBS Lett., 579, 4903-4910.
[Li 2006] Li, Y.X.; Luo, Y.P.; Xi, Z.; Niu, C.; He, Y.Z.; Yang, G.F. Design and syntheses of novel phthalazin-1(2H)-one derivatives as acetohydroxyacid synthase inhibitors (2006), J. Agric. Food Chem., 54, 9135-9139.
[Le 2005c] Le, D.T.; Yoon, M.Y.; Kim, Y.T.; Choi, J.D. Roles of three well-conserved arginine residues in mediating the catalytic activity of tobacco acetohydroxy acid synthase (2005), J. Biochem., 138, 35-40.
[Choi 2007a] Choi, K.J.; Noh, K.M.; Kim, D.E.; Ha, B.H.; Kim, E.E.; Yoon, M.Y. Identification of the catalytic subunit of acetohydroxyacid synthase in Haemophilus influenzae and its potent inhibitors (2007), Arch. Biochem. Biophys., 466, 24-30.
[Yu 2007] Yu, Z.; Niu, C.; Ban, S.; Wen, X.; Xi, Z. Study on structure-activity relationship of mutation-dependent herbicide resistance acetohydroxyacid synthase through 3D-QSAR and mutation (2007), Chin. Sci. Bull., 52, 1929-1941.
[He 2007] He, Y.Z.; Li, Y.X.; Zhu, X.L.; Xi, Z.; Niu, C.; Wan, J.; Zhang, L.; Yang, G.F. Rational design based on bioactive conformation analysis of pyrimidinylbenzoates as acetohydroxyacid synthase inhibitors by integrating molecular docking, CoMFA, CoMSIA, and DFT calculations (2007), J. Chem. Inf. Model., 47, 2335-2344.
[Kawai 2007] Kawai, K.; Kaku, K.; Izawa, N.; Shimizu, T.; Fukuda, A.; Tanaka, Y. A novel mutant acetolactate synthase gene from rice cells, which confers resistance to ALS-inhibiting herbicides (2007), J. Pestic. Sci., 32, 89-98.
[Duggleby 2008] Duggleby, R.G.; McCourt, J.A.; Guddat, L.W. Structure and mechanism of inhibition of plant acetohydroxyacid synthase (2008), Plant Physiol. Biochem., 46, 309-324.
[Uchino 2007b] Uchino, A.; Ogata, S.; Kohara, H.; Yoshida, S.; Yoshioka, T.; Watanabe, H. Molecular basis of diverse responses to acetolactate synthase-inhibiting herbicides in sulfonylurea-resistant biotypes of Schoenoplectus juncoides (2007), Weed Biol. Manag., 7, 89-96.
[Yoon 2010] Yoon, M.; Gedi, V.; Kim, J.; Park, Y.; Kim, D.; Park, E.; Choi, J. Structural and functional evaluation of three well-conserved serine residues in tobacco acetohydroxyacid synthase (2010), Biochimie, 92, 65-70.
[Lang 2011] Lang, Z.F.; Shen, J.J.; Cai, S.; Zhang, J.; He, J.; Li, S.P. Expression, characterization, and site-directed mutation of a multiple herbicide-resistant acetohydroxyacid synthase (rAHAS) from Pseudomonas sp. Lm10 (2011), Curr. Microbiol., 63, 145-150.
[Choi 2010] Choi, J.; Gedi, V.; Pham, C.; Ryu, K.; Lee, H.; Kim, G.; Yoon, M. Site-directed mutagenesis of catalytic and regulatory subunits of Mycobacterium tuberculosis acetohydroxyacid synthase (2010), Enzyme Microb. Technol., 46, 304-308.
[Belenky 2012] Belenky, I.; Steinmetz, A.; Vyazmensky, M.; Barak, Z.; Tittmann, K.; Chipman, D.M. Many of the functional differences between acetohydroxyacid synthase (AHAS) isozyme I and other AHASs are a result of the rapid formation and breakdown of the covalent acetolactate-thiamin diphosphate adduct in AHAS I (2012), FEBS J., 279, 1967-1979.
[Gokhale 2015] Gokhale, K.; Tilak, B. Mechanisms of bacterial acetohydroxyacid synthase (AHAS) and specific inhibitors of Mycobacterium tuberculosis AHAS as potential drug candidates against tuberculosis (2015), Curr. Drug Targets, 16, 689-699.
[Brosnan 2016] Brosnan, J.T.; Vargas, J.J.; Breeden, G.K.; Grier, L.; Aponte, R.A.; Tresch, S.; Laforest, M. A new amino acid substitution (Ala-205-Phe) in acetolactate synthase (ALS) confers broad spectrum resistance to ALS-inhibiting herbicides (2016), Planta, 243, 149-159.
[Huo 2018] Huo, Y.; Zhan, Y.; Wang, Q.; Li, S.; Yang, S.; Nomura, C.T.; Wang, C.; Chen, S. Acetolactate synthase (AlsS) in Bacillus licheniformis WX-02 enzymatic properties and efficient functions for acetoin/butanediol and L-valine biosynthesis (2018), Bioprocess Biosyst. Eng., 41, 87-96 .
[Lu 2015] Lu, W.; Baig, I.A.; Sun, H.J.; Cui, C.J.; Guo, R.; Jung, I.P.; Wang, D.; Dong, M.; Yoon, M.Y.; Wang, J.G. Synthesis, crystal structure and biological evaluation of substituted quinazolinone benzoates as novel antituberculosis agents targeting acetohydroxyacid synthase (2015), Eur. J. Med. Chem., 94, 298-305 .
[Qu 2017] Qu, R.Y.; Yang, J.F.; Devendar, P.; Kang, W.M.; Liu, Y.C.; Chen, Q.; Niu, C.W.; Xi, Z.; Yang, G.F. Discovery of New 2-[(4,6-Dimethoxy-1,3,5-triazin-2-yl)oxy]-6-(substituted phenoxy)benzoic acids as flexible inhibitors of Arabidopsis thaliana acetohydroxyacid synthase and its P197L Mutant (2017), J. Agric. Food Chem., 65, 11170-11178 .
[Li 2018] Li, K.J.; Qu, R.Y.; Liu, Y.C.; Yang, J.F.; Devendar, P.; Chen, Q.; Niu, C.W.; Xi, Z.; Yang, G.F. Design, synthesis, and herbicidal activity of pyrimidine-biphenyl hybrids as novel acetohydroxyacid synthase inhibitors (2018), J. Agric. Food Chem., 66, 3773-3782 .